Sevelamer
Homo sapiens, Comparative Toxicogenomics Database, MeSH D000069603

Interactions in context:
- [Sevelamer co-treated with calcium bicarbonate] results in decreased expression of FGF23 protein (PMID 16076378)
